# AKR1D1 deficiency
KEGG variant 6718v1, Homo sapiens
Type: Loss of function
Gene: AKR1D1  aldo-keto reductase family 1 member D1

[Variations]
  mutations; OmimVar: 604741

[Networks]
  Bile acid biosynthesis (nt06022)

[Diseases]
  Congenital bile acid synthesis defect (H00628)

[References]
  Drury JE et al. Characterization of disease-related 5beta-reductase (AKR1D1) mutations reveals their potential to cause bile acid deficiency. J Biol Chem 285:24529-37 (2010) doi:10.1074/jbc.M110.127779
